EC 1.7.2.6: hydroxylamine dehydrogenase (BRENDA) (part 2 of 3)

Protein in Nitrosococcus oceani: M5DCM0 [Hozuki 2010]; studied in [Nishigaya 2016]
Natural substrates and products in Nitrosococcus oceani: hydroxylamine + H2O + 4 ferricytochrome c -> nitrite + 4 ferrocytochrome c + 5 H+ [Nishigaya 2016]
Substrates and products in Nitrosococcus oceani: hydroxylamine + ferricytochrome c-554 + H2O -> nitrite + ferrocytochrome c-554 + H+ [Hozuki 2010]; hydroxylamine + H2O + 2 ferricyanide -> nitrite + 2 ferrocyanide + 5 H+ [Hozuki 2010]; hydroxylamine + H2O + 4 ferricytochrome c -> nitrite + 4 ferrocytochrome c + 5 H+ (usage of horse heart cytochrome c) [Nishigaya 2016]; optimization of HAO activity assay method, evaluation, overview [Nishigaya 2016]
Cofactors in Nitrosococcus oceani: cytochrome c (purified enzyme shows typical cytochrome-like absorption spectra, but with a peculiar peak at 468 nm in the reduced state that is due to a P460 moiety corresponding to a modified heme c molecule) [Hozuki 2010]; heme (protein contains at least 16 hemes c per molecule) [Hozuki 2010]; cytochrome c (with heme) [Nishigaya 2016]; heme (c-type hemes and P-460-type heme) [Nishigaya 2016]
Metals and ions in Nitrosococcus oceani: Fe2+ (heme) [Nishigaya 2016]
Activators (+) in Nitrosococcus oceani: no significant changes in the NeHAO and NoHAO activities by addition of 0.5% DMSO and 0.01% Triton X-100 [Nishigaya 2016]
Inhibitors (-) in Nitrosococcus oceani: no significant changes in the NeHAO and NoHAO activities by addition of 0.5% DMSO and 0.01% Triton X-100 [Nishigaya 2016]; phenylhydrazine (an HAO enzyme specific inhibitor, slight inhibition of enzyme NoHAO activity at 0.01 mM) [Nishigaya 2016]
IC50 in Nitrosococcus oceani: 0.00289 mM for phenylhydrazine (pH 7.0, 25°C) [Nishigaya 2016]
KM in Nitrosococcus oceani: 0.0009 mM for ferricyanide (pH 7.8, temperature not specified in the publication) [Hozuki 2010]; 0.0011 mM for ferricytochrome c-554 (source of substrate Nitrosococcus oceani, pH 7.8, temperature not specified in the publication) [Hozuki 2010]
kcat in Nitrosococcus oceani: 3.4 s-1 for ferricytochrome c-554 (source of substrate Nitrosococcus oceani, pH 7.8, temperature not specified in the publication) [Hozuki 2010]; 111 s-1 for ferricyanide (pH 7.8, temperature not specified in the publication) [Hozuki 2010]
Subunits in Nitrosococcus oceani: x * 180000, SDS-PAGE [Hozuki 2010]; the enzyme is composed of a homotrimer of subunits with molecular weight of 62000 Da covalently bound to each other. The bonds are mediated by prosthetic heme c molecules [Hozuki 2010]
Molecular weight in Nitrosococcus oceani: 180000 Da (x * 180000, SDS-PAGE) [Hozuki 2010]
pH optimum in Nitrosococcus oceani: 10 [Nishigaya 2016]
Temperature optimum in Nitrosococcus oceani: 25 °C (assay at) [Nishigaya 2016]
Cloning in Nitrosococcus oceani: gene hao, sequence comparisons [Nishigaya 2016]
Purification in Nitrosococcus oceani: native enzyme from strain ATCC 19718 by anion exchange chromatography and gel filtration [Nishigaya 2016]
Names used in Nitrosococcus oceani: HAO [Nishigaya 2016]; hydroxylamine oxidoreductase [Nishigaya 2016]; NoHAO [Nishigaya 2016]

Protein in Caminibacter mediatlanticus: studied in [Haase 2017]
Natural substrates and products in Caminibacter mediatlanticus: hydroxylamine + H2O + 4 ferricytochrome c -> nitrite + 4 ferrocytochrome c + 5 H+ [Haase 2017]
Substrates and products in Caminibacter mediatlanticus: hydroxylamine + 3-(4,5-dimethyl-2-thiazolyl)-2,5-diphenyl-2H-tetrazolium bromide -> nitrite + reduced 3-(4,5-dimethyl-2-thiazolyl)-2,5-diphenyl-2H-tetrazolium bromide [Haase 2017]; hydroxylamine + 3-(4,5-dimethyl-2-thiazolyl)-2,5-diphenyl-2H-tetrazolium bromide + H2O -> NH3 + oxidized 3-(4,5-dimethyl-2-thiazolyl)-2,5-diphenyl-2H-tetrazolium bromide [Haase 2017]; hydroxylamine + phenazine methosulfate + H2O -> NH3 + oxidized phenazine methosulfate [Haase 2017]; hydroxylamine oxidation is negligible [Haase 2017]; nitrite + reduced benzyl viologen + H+ -> NH4+ + reduced methyl viologen + H2O [Haase 2017]
Cofactors in Caminibacter mediatlanticus: cytochrome c [Haase 2017]; heme [Haase 2017]
KM in Caminibacter mediatlanticus: 1.5 mM for nitrite (wild-type, pH 7.0, 37°C) [Haase 2017]; 4.6 mM for nitrite (mutant W464Y, pH 7.0, 37°C) [Haase 2017]; 6 mM for hydroxylamine (wild-type, pH 7.0, 37°C) [Haase 2017]; 16.9 mM for hydroxylamine (mutant W464Y, pH 7.0, 37°C) [Haase 2017]
Specific activity in Caminibacter mediatlanticus: 1 µmol/min/mg (nitrite reduction, pH 7.0, 37°C) [Haase 2017]; 158 µmol/min/mg (hydroxylamine reduction, pH 7.0, 37°C) [Haase 2017]
Variants in Caminibacter mediatlanticus: W464Y (mutant contains a tyrosine residue at the position corresponding to that in Nitrosomonas europaea Hao, where it is described to crosslink the monomers of the Hao trimer. Hydoxylamine reductase activity is similar to wild-type, nitrite reductase activity increases 3fold) [Haase 2017]; W464Y (the mutant produces a higher amount of nitrite from hydroxylamine oxidation than the corresponding wild type enzyme) [Haase 2017]
Subunits in Caminibacter mediatlanticus: x * about 80000, SDS-PAGE [Haase 2017]
Cloning in Caminibacter mediatlanticus: expressed in Wolinella succinogenes as enzyme-maltose binding protein fusion [Haase 2017]; expression in Wolinella succinogenes as maltose binding protein fusion [Haase 2017]
Purification in Caminibacter mediatlanticus: maltose binding protein Trap column chromatography [Haase 2017]
Names used in Caminibacter mediatlanticus: HAO [Haase 2017]; haoA [Haase 2017]; hydroxylamine oxidoreductase [Haase 2017]

Protein in Campylobacter curvus: studied in [Haase 2017]
Natural substrates and products in Campylobacter curvus: hydroxylamine + H2O + 4 ferricytochrome c -> nitrite + 4 ferrocytochrome c + 5 H+ [Haase 2017]
Substrates and products in Campylobacter curvus: hydroxylamine + 3-(4,5-dimethyl-2-thiazolyl)-2,5-diphenyl-2H-tetrazolium bromide -> nitrite + reduced 3-(4,5-dimethyl-2-thiazolyl)-2,5-diphenyl-2H-tetrazolium bromide [Haase 2017]; hydroxylamine + 3-(4,5-dimethyl-2-thiazolyl)-2,5-diphenyl-2H-tetrazolium bromide + H2O -> NH3 + oxidized 3-(4,5-dimethyl-2-thiazolyl)-2,5-diphenyl-2H-tetrazolium bromide [Haase 2017]; hydroxylamine + phenazine methosulfate + H2O -> NH3 + oxidized phenazine methosulfate [Haase 2017]; hydroxylamine oxidation is negligible [Haase 2017]; nitrite + reduced benzyl viologen + H+ -> NH4+ + reduced methyl viologen + H2O [Haase 2017]
Cofactors in Campylobacter curvus: cytochrome c [Haase 2017]; heme [Haase 2017]
KM in Campylobacter curvus: 2.7 mM for nitrite (wild-type, pH 7.0, 37°C) [Haase 2017]; 2.99 mM for nitrite (mutant W428Y, pH 7.0, 37°C) [Haase 2017]; 6.6 mM for hydroxylamine (wild-type, pH 7.0, 37°C) [Haase 2017]; 6.75 mM for hydroxylamine (mutant W428Y, pH 7.0, 37°C) [Haase 2017]
Specific activity in Campylobacter curvus: 27 µmol/min/mg (nitrite reduction, pH 7.0, 37°C) [Haase 2017]; 68 µmol/min/mg (hydroxylamine reduction, pH 7.0, 37°C) [Haase 2017]
Variants in Campylobacter curvus: W428Y (mutant contains a tyrosine residue at the position corresponding to that in Nitrosomonas europaea Hao, where it is described to crosslink the monomers of the Hao trimer. Hydoxylamine reductase activity is similar to wild-type, nitrite reductase activity decreases considerably) [Haase 2017]; W428Y (the mutant produces a higher amount of nitrite from hydroxylamine oxidation than the corresponding wild type enzyme) [Haase 2017]
Subunits in Campylobacter curvus: x * about 80000, SDS-PAGE [Haase 2017]
Cloning in Campylobacter curvus: expressed in Wolinella succinogenes as enzyme-maltose binding protein fusion [Haase 2017]; expression in Wolinella succinogenes as maltose binding protein fusion [Haase 2017]
Purification in Campylobacter curvus: maltose binding protein Trap column chromatography [Haase 2017]
Names used in Campylobacter curvus: HAO [Haase 2017]; haoA [Haase 2017]; hydroxylamine oxidoreductase [Haase 2017]

Protein in Acinetobacter sp. Y1: studied in [Liu 2019]
Substrates and products in Acinetobacter sp. Y1: hydroxylamine + ferricyanide + H2O -> nitric oxide + ferrocyanide + H+ (high activity) [Liu 2019]; no activity with cytochrome c [Liu 2019]
Metals and ions in Acinetobacter sp. Y1: Ag+ (the enzyme activity is increased by 8.73% in the presence of 2 mM Ag+) [Liu 2019]; Fe2+ (the enzyme activity is increased by 43.78% in the presence of 1 mM Fe2+) [Liu 2019]; Fe3+ (the enzyme activity is increased by 25.64% in the presence of 1 mM Fe3+) [Liu 2019]; K+ (the enzyme activity is increased by 46.09% in the presence of 5 mM K+) [Liu 2019]; Mg2+ (the enzyme activity is increased by 14.39% in the presence of 1 mM Mg+) [Liu 2019]; Na+ (the enzyme activity is increased by 38.75% in the presence of 5 mM Na+) [Liu 2019]; Pb2+ (the enzyme activity is increased by 2.62% in the presence of 2 mM Pb2+) [Liu 2019]
Activators (+) in Acinetobacter sp. Y1: EDTA (the enzyme is activated at 0.4 mM EDTA) [Liu 2019]
Inhibitors (-) in Acinetobacter sp. Y1: Ba2+ (46.47% residual activity at 5 mM) [Liu 2019]; Ca2+ (20.39% residual activity at 5 mM) [Liu 2019]; Cu2+ (81.76% residual activity at 5 mM) [Liu 2019]; Mn2+ (67.92% residual activity at 5 mM) [Liu 2019]; Zn2+ (85.34% residual activity at 5 mM) [Liu 2019]
Subunits in Acinetobacter sp. Y1: x * 47000, SDS-PAGE [Liu 2019]
pH optimum in Acinetobacter sp. Y1: 8 [Liu 2019]
pH range in Acinetobacter sp. Y1: 6-9 (the enzyme is active in the pH range of 6.0-9.0) [Liu 2019]
Temperature optimum in Acinetobacter sp. Y1: 30 °C [Liu 2019]
Thermal stability in Acinetobacter sp. Y1: 10-60 °C (the enzyme remains stable at 10-30°C and shows 46.4% activity after being incubated at 60°C for 1 h) [Liu 2019]
Purification in Acinetobacter sp. Y1: DEAE Sefinose column chromatography and Sefinose CL-6B gel filtration [Liu 2019]
Names used in Acinetobacter sp. Y1: HAO [Liu 2019]; hydroxylamine oxidoreductase [Liu 2019]

Protein in Campylobacter fetus: studied in [Haase 2017]
Natural substrates and products in Campylobacter fetus: hydroxylamine + H2O + 4 ferricytochrome c -> nitrite + 4 ferrocytochrome c + 5 H+ [Haase 2017]
Substrates and products in Campylobacter fetus: hydroxylamine + 3-(4,5-dimethyl-2-thiazolyl)-2,5-diphenyl-2H-tetrazolium bromide -> nitrite + reduced 3-(4,5-dimethyl-2-thiazolyl)-2,5-diphenyl-2H-tetrazolium bromide [Haase 2017]; hydroxylamine + 3-(4,5-dimethyl-2-thiazolyl)-2,5-diphenyl-2H-tetrazolium bromide + H2O -> NH3 + oxidized 3-(4,5-dimethyl-2-thiazolyl)-2,5-diphenyl-2H-tetrazolium bromide [Haase 2017]; hydroxylamine + phenazine methosulfate + H2O -> NH3 + oxidized phenazine methosulfate [Haase 2017]; hydroxylamine oxidation is negligible [Haase 2017]; nitrite + reduced benzyl viologen + H+ -> NH4+ + reduced methyl viologen + H2O [Haase 2017]
Cofactors in Campylobacter fetus: cytochrome c [Haase 2017]; heme [Haase 2017]
KM in Campylobacter fetus: 0.89 mM for nitrite (wild-type, pH 7.0, 37°C) [Haase 2017]; 1.9 mM for hydroxylamine (wild-type, pH 7.0, 37°C) [Haase 2017]; 2.39 mM for nitrite (mutant W434Y, pH 7.0, 37°C) [Haase 2017]; 7.4 mM for hydroxylamine (mutant W434Y, pH 7.0, 37°C) [Haase 2017]
Specific activity in Campylobacter fetus: 149 µmol/min/mg (hydroxylamine reduction, pH 7.0, 37°C) [Haase 2017]; 181 µmol/min/mg (nitrite reduction, pH 7.0, 37°C) [Haase 2017]
Variants in Campylobacter fetus: W434Y (mutant contains a tyrosine residue at the position corresponding to that in Nitrosomonas europaea Hao, where it is described to crosslink the monomers of the Hao trimer. Hydoxylamine reductase activity is similar to wild-type, nitrite reductase activity decreases considerably) [Haase 2017]
Subunits in Campylobacter fetus: x * about 80000, SDS-PAGE [Haase 2017]
Cloning in Campylobacter fetus: expressed in Wolinella succinogenes as enzyme-maltose binding protein fusion [Haase 2017]; expression in Wolinella succinogenes as maltose binding protein fusion [Haase 2017]
Purification in Campylobacter fetus: maltose binding protein Trap column chromatography [Haase 2017]
Names used in Campylobacter fetus: HAO [Haase 2017]; haoA [Haase 2017]; hydroxylamine oxidoreductase [Haase 2017]

Protein in Alcaligenes faecalis: studied in [Zhao 2019]
Substrates and products in Alcaligenes faecalis: hydroxylamine + H2O + 2,6-dichlorophenolindophenol -> nitric oxide + reduced 2,6-dichlorophenolindophenol + H+ (very low activity) [Zhao 2019]; hydroxylamine + H2O + ferricyanide -> nitric oxide + ferrocyanide + H+ (best electron acceptor) [Zhao 2019]; hydroxylamine + H2O + horse heart cytochrome c -> nitric oxide + reduced horse heart cytochrome c + H+ (very low activity) [Zhao 2019]; hydroxylamine + H2O + NAD+ -> nitric oxide + NADH + H+ (very low activity) [Zhao 2019]; hydroxylamine + H2O + phenazine methosulfate -> nitric oxide + reduced phenazine methosulfate + H+ (very low activity, in the presence of 3-(4,5-dimethylthiazol-2-yl)-2,5-diphenyltetrazolium bromide) [Zhao 2019]
Metals and ions in Alcaligenes faecalis: Ca2+ (the addition of 3.75 mM Ca2+ promotes the enzyme activity) [Zhao 2019]; not affected by Fe2+, Zn2+ and Mg2+ [Zhao 2019]
Inhibitors (-) in Alcaligenes faecalis: Mn2+ (strong inhibition at 3.75 mM) [Zhao 2019]
Specific activity in Alcaligenes faecalis: 0.000903 µmol/min/mg (with NAD+ as electron acceptor, at pH 8.0 and 30°C) [Zhao 2019]; 0.001546 µmol/min/mg (with 2,6-dichlorophenolindophenol as electron acceptor, at pH 8.0 and 30°C) [Zhao 2019]; 0.001662 µmol/min/mg (with phenazine methosulfate as electron acceptor, at pH 8.0 and 30°C) [Zhao 2019]; 0.00201 µmol/min/mg (with horse heart cytochrome c as electron acceptor, at pH 8.0 and 30°C) [Zhao 2019]; 0.02375 µmol/min/mg (cell-free extract, with ferricyanide as electron acceptor, at pH 8.0 and 30°C) [Zhao 2019]; 0.09204 µmol/min/mg (after 3.9fold purification, with ferricyanide as electron acceptor, at pH 8.0 and 30°C) [Zhao 2019]
Subunits in Alcaligenes faecalis: x * 25000, SDS-PAGE [Zhao 2019]
pH optimum in Alcaligenes faecalis: 8 [Zhao 2019]
Temperature optimum in Alcaligenes faecalis: 30 °C [Zhao 2019]
Purification in Alcaligenes faecalis: partially purified by ammonium sulfate precipitation and DEAE column chromatography [Zhao 2019]
Names used in Alcaligenes faecalis: HAO [Zhao 2019]; hydroxylamine oxidoreductase [Zhao 2019]

Protein in Nautilia profundicola: studied in [Haase 2017]
Natural substrates and products in Nautilia profundicola: hydroxylamine + H2O + 4 ferricytochrome c -> nitrite + 4 ferrocytochrome c + 5 H+ [Haase 2017]
Substrates and products in Nautilia profundicola: hydroxylamine + 3-(4,5-dimethyl-2-thiazolyl)-2,5-diphenyl-2H-tetrazolium bromide -> nitrite + reduced 3-(4,5-dimethyl-2-thiazolyl)-2,5-diphenyl-2H-tetrazolium bromide [Haase 2017]; hydroxylamine + 3-(4,5-dimethyl-2-thiazolyl)-2,5-diphenyl-2H-tetrazolium bromide + H2O -> NH3 + oxidized 3-(4,5-dimethyl-2-thiazolyl)-2,5-diphenyl-2H-tetrazolium bromide [Haase 2017]; hydroxylamine + phenazine methosulfate + H2O -> NH3 + oxidized phenazine methosulfate [Haase 2017]; hydroxylamine oxidation is negligible [Haase 2017]; nitrite + reduced benzyl viologen + H+ -> NH4+ + reduced methyl viologen + H2O [Haase 2017]
Cofactors in Nautilia profundicola: cytochrome c [Haase 2017]; heme [Haase 2017]
Specific activity in Nautilia profundicola: 1.2 µmol/min/mg (nitrite reduction, pH 7.0, 37°C) [Haase 2017]; 29 µmol/min/mg (hydroxylamine reduction, pH 7.0, 37°C) [Haase 2017]
Subunits in Nautilia profundicola: x * about 80000, SDS-PAGE [Haase 2017]
Cloning in Nautilia profundicola: expressed in Wolinella succinogenes as enzyme-maltose binding protein fusion [Haase 2017]; expression in Wolinella succinogenes as maltose binding protein fusion [Haase 2017]
Purification in Nautilia profundicola: maltose binding protein Trap column chromatography [Haase 2017]
Names used in Nautilia profundicola: HAO [Haase 2017]; haoA [Haase 2017]; hydroxylamine oxidoreductase [Haase 2017]

Protein in Nitrosomonas sp. JPCCT2: studied in [Nishigaya 2016]
Natural substrates and products in Nitrosomonas sp. JPCCT2: hydroxylamine + H2O + 4 ferricytochrome c -> nitrite + 4 ferrocytochrome c + 5 H+ [Nishigaya 2016]
Substrates and products in Nitrosomonas sp. JPCCT2: hydroxylamine + H2O + 4 ferricytochrome c -> nitrite + 4 ferrocytochrome c + 5 H+ (usage of horse heart cytochrome c) [Nishigaya 2016]; optimization of HAO activity assay method, evaluation, overview [Nishigaya 2016]
Cofactors in Nitrosomonas sp. JPCCT2: cytochrome c (with heme) [Nishigaya 2016]; heme (c-type hemes and P-460-type heme) [Nishigaya 2016]
Metals and ions in Nitrosomonas sp. JPCCT2: Fe2+ (heme) [Nishigaya 2016]
Activators (+) in Nitrosomonas sp. JPCCT2: no significant changes in the NeHAO and NoHAO activities by addition of 0.5% DMSO and 0.01% Triton X-100 [Nishigaya 2016]
Inhibitors (-) in Nitrosomonas sp. JPCCT2: no significant changes in the NeHAO and NoHAO activities by addition of 0.5% DMSO and 0.01% Triton X-100 [Nishigaya 2016]; phenylhydrazine (an HAO enzyme specific inhibitor) [Nishigaya 2016]
IC50 in Nitrosomonas sp. JPCCT2: 0.00092 mM for phenylhydrazine (pH 7.0, 25°C) [Nishigaya 2016]
pH optimum in Nitrosomonas sp. JPCCT2: 7 (assay at) [Nishigaya 2016]
Temperature optimum in Nitrosomonas sp. JPCCT2: 25 °C (assay at) [Nishigaya 2016]
Cloning in Nitrosomonas sp. JPCCT2: gene hao, sequence comparisons [Nishigaya 2016]
Names used in Nitrosomonas sp. JPCCT2: HAO [Nishigaya 2016]; hydroxylamine oxidoreductase [Nishigaya 2016]

Protein in Nitrosospira multiformis: studied in [Nishigaya 2016]
Natural substrates and products in Nitrosospira multiformis: hydroxylamine + H2O + 4 ferricytochrome c -> nitrite + 4 ferrocytochrome c + 5 H+ [Nishigaya 2016]
Substrates and products in Nitrosospira multiformis: hydroxylamine + H2O + 4 ferricytochrome c -> nitrite + 4 ferrocytochrome c + 5 H+ (usage of horse heart cytochrome c) [Nishigaya 2016]; optimization of HAO activity assay method, evaluation, overview [Nishigaya 2016]
Cofactors in Nitrosospira multiformis: cytochrome c (with heme) [Nishigaya 2016]; heme (c-type hemes and P-460-type heme) [Nishigaya 2016]
Metals and ions in Nitrosospira multiformis: Fe2+ (heme) [Nishigaya 2016]
Activators (+) in Nitrosospira multiformis: no significant changes in the NeHAO and NoHAO activities by addition of 0.5% DMSO and 0.01% Triton X-100 [Nishigaya 2016]
Inhibitors (-) in Nitrosospira multiformis: no significant changes in the NeHAO and NoHAO activities by addition of 0.5% DMSO and 0.01% Triton X-100 [Nishigaya 2016]; phenylhydrazine (an HAO enzyme specific inhibitor) [Nishigaya 2016]
IC50 in Nitrosospira multiformis: 0.00123 mM for phenylhydrazine (pH 7.0, 25°C) [Nishigaya 2016]
pH optimum in Nitrosospira multiformis: 7 (assay at) [Nishigaya 2016]
Temperature optimum in Nitrosospira multiformis: 25 °C (assay at) [Nishigaya 2016]
Cloning in Nitrosospira multiformis: gene hao, sequence comparisons [Nishigaya 2016]
Names used in Nitrosospira multiformis: HAO [Nishigaya 2016]; hydroxylamine oxidoreductase [Nishigaya 2016]

Protein in Bacillus sp. K5: studied in [Yang 2017]
Substrates and products in Bacillus sp. K5: hydroxylamine + H2O + ferricyanide -> nitrite + ferrocyanide + H+ [Yang 2017]
Specific activity in Bacillus sp. K5: 0.003 µmol/min/mg (at pH 9.0 and 30°C) [Yang 2017]; 0.006 µmol/min/mg (at pH 8.0 and 40°C) [Yang 2017]; 0.008 µmol/min/mg (at pH 7.0 and 30°C) [Yang 2017]; 0.014 µmol/min/mg (at pH 8.0 and 25°C) [Yang 2017]; 0.015 µmol/min/mg (at pH 7.5 and 30°C) [Yang 2017]; 0.015 µmol/min/mg (at pH 8.0 and 37°C) [Yang 2017]; 0.022 µmol/min/mg (at pH 8.0 and 30°C) [Yang 2017]
Subunits in Bacillus sp. K5: x * 71000, SDS-PAGE [Yang 2017]
pH optimum in Bacillus sp. K5: 8 [Yang 2017]
pH range in Bacillus sp. K5: 7-9 (35.4% activity at pH 7.0, 100% activity at pH 8.0, 13.86% activity at pH 9.0. No activity is detected below pH 7.0 or above pH 9.0) [Yang 2017]
Temperature optimum in Bacillus sp. K5: 30 °C [Yang 2017]
Temperature range in Bacillus sp. K5: 25-40 °C (57.32% activity at 25°C, 100% activity at 30°C, 61.64% activity at 37°C, 26.52% activity at 40°C. There is no activity at temperatures above 40°C) [Yang 2017]
Purification in Bacillus sp. K5: Sepharose CL-6B column chromatography and Sephacryl S-100 gel filtration [Yang 2017]
Names used in Bacillus sp. K5: HAO [Yang 2017]

Protein in Methylacidiphilum fumariolicum: studied in [Versantvoort 2020]
Substrates and products in Methylacidiphilum fumariolicum: hydroxylamine + 3 bovine ferricytochrome c -> nitric oxide + 3 bovine ferrocytochrome c + 3 H+ [Versantvoort 2020]
Cofactors in Methylacidiphilum fumariolicum: heme c [Versantvoort 2020]
Inhibitors (-) in Methylacidiphilum fumariolicum: hydroxylamine (potent inhibitor) [Versantvoort 2020]
Ki in Methylacidiphilum fumariolicum: 0.00052 mM for hydroxylamine (at pH 7.5 and 60°C) [Versantvoort 2020]
KM in Methylacidiphilum fumariolicum: 0.0014 mM for hydroxylamine (with bovine cytochrome c as electron acceptor, at pH 7.5 and 60°C) [Versantvoort 2020]
kcat in Methylacidiphilum fumariolicum: 7.2 s-1 for hydroxylamine (with bovine cytochrome c as electron acceptor, at pH 7.5 and 60°C) [Versantvoort 2020]
kcat/KM in Methylacidiphilum fumariolicum: 5100 mM-1 s-1 for hydroxylamine (with bovine cytochrome c as electron acceptor, at pH 7.5 and 60°C) [Versantvoort 2020]
Function in Methylacidiphilum fumariolicum: physiological function (the enzyme allows methanotrophs to thrive under high ammonia concentrations in natural and engineered ecosystems, such as those observed in rice paddy fields, landfills, or volcanic mud pots, by preventing the accumulation of inhibitory hydroxylamine) [Versantvoort 2020]
Subunits in Methylacidiphilum fumariolicum: x * 83860, calculated from amino acid sequence [Versantvoort 2020]
Temperature optimum in Methylacidiphilum fumariolicum: 60 °C (the enzyme maintains about 80% of its maximum activity at temperatures above 60°C) [Versantvoort 2020]
Purification in Methylacidiphilum fumariolicum: SP Sepharose column chromatography and Superdex 200 gel filtration [Versantvoort 2020]
Names used in Methylacidiphilum fumariolicum: hydroxylamine oxidoreductase [Versantvoort 2020]; mHAO [Versantvoort 2020]

Protein in Candidatus Kuenenia stuttgartiensis: studied in [Irisa 2014]
Natural substrates and products in Candidatus Kuenenia stuttgartiensis: hydroxylamine + H2O + 4 ferricytochrome c <=> nitrite + 4 ferrocytochrome c + 5 H+ (via NO as intermediate) [Irisa 2014]
Substrates and products in Candidatus Kuenenia stuttgartiensis: hydroxylamine + H2O + benzylviologen -> NO + reduced benzylviologen + 2 H+ [Irisa 2014]; hydroxylamine + H2O + methylviologen -> NO + reduced methylviologen + 2 H+ [Irisa 2014]; enzyme HAO can catalyze the interconversion of NO and NH2OH. The enzyme catalyzes a three-electron oxidation of NH2OH to NO using bovine cytochrome c as an oxidant. Strain KSU-1 catalyzes the reduction of NO with reduced benzyl viologen (BVred) and the NO-releasing reagent hydroxy-2-oxo-3-(N-methyl-3-amino-propyl)-3-methyl-1-triazene, i.e. NOC 7. Substrate specificity of strain KSU-1 enzyme HAO, overview [Irisa 2014]; NO + ferrocytochrome c + 2 H+ <=> hydroxylamine + H2O + ferricytochrome c [Irisa 2014]; NO + H2O + ferricytochrome c <=> nitrite + ferrocytochrome c + 2 H+ [Irisa 2014]
Cofactors in Candidatus Kuenenia stuttgartiensis: cytochrome c [Irisa 2014]
KM in Candidatus Kuenenia stuttgartiensis: quasi steady-state and steady-state kinetics, kinetic analysis, overview [Irisa 2014]
Function in Candidatus Kuenenia stuttgartiensis: physiological function (the anammox HAO can catalyze the interconversion of NO and NH2OH. The anammox HAO functions to adjust anammox by inter-conversion of NO and NH2OH depending on the redox potential of the physiological electron transfer protein in anammox bacteria) [Irisa 2014]
pH optimum in Candidatus Kuenenia stuttgartiensis: 7 (assay at) [Irisa 2014]
Temperature optimum in Candidatus Kuenenia stuttgartiensis: 35 °C (assay at) [Irisa 2014]

Protein in Nitrosomonas sp.: studied in [Hooper 1982, Yamagata 2000, Hirota 2006]
Substrates and products in Nitrosomonas sp.: hydroxylamine + ferricytochrome c + H2O -> nitrite + ferrocytochrome c + H+ [Hooper 1982]; hydroxylamine + phenazine methosulfate -> nitrite + ? [Yamagata 2000]
Cofactors in Nitrosomonas sp.: heme (heme P460 is the O2-reactive site) [Hooper 1982]; heme [Yamagata 2000]
Specific activity in Nitrosomonas sp.: the specific activity of the wild type enzyme is 190 units/OD600, pH and temperature not specified in the publication [Yamagata 2000]
Localisation in Nitrosomonas sp.: periplasm [Hirota 2006]
Subunits in Nitrosomonas sp.: homotrimer [Hirota 2006]
Names used in Nitrosomonas sp.: HAO [Hooper 1982, Yamagata 2000, Hirota 2006]; hydroxylamine oxidoreductase [Hooper 1982, Yamagata 2000, Hirota 2006]

Protein in Nitrosomonas europaea ATCC 19718: studied in [Nejidat 1997, Hommes 2002, Radniecki 2009]; hao1 (Q50925) [Cedervall 2013, Nishigaya 2016]
Natural substrates and products in Nitrosomonas europaea ATCC 19718: hydroxylamine + ferricytochrome c + H2O -> nitrite + ferrocytochrome c + H+ [Hommes 2002, Radniecki 2009]; hydroxylamine + H2O + 4 ferricytochrome c -> nitrite + 4 ferrocytochrome c + 5 H+ [Nishigaya 2016]
Substrates and products in Nitrosomonas europaea ATCC 19718: hydroxylamine + 3-(4,5-dimethylthiazol-2-yl)-2,5-diphenyl-2H-tetrazolium bromide + H2O -> nitrite + ? [Nejidat 1997]; hydroxylamine + phenazine methosulfate + H2O -> nitrite + ? [Nejidat 1997]; hydroxylamine + ferricytochrome c554 + H2O -> nitrite + ferrocytochrome c554 + H+ [Hommes 2002]; hydroxylamine + H2O + 4 ferricytochrome c -> nitrite + 4 ferrocytochrome c + 5 H+ (usage of horse heart cytochrome c) [Nishigaya 2016]; optimization of HAO activity assay method, evaluation, overview [Nishigaya 2016]

Protein in Methylococcus capsulatus: studied in [Zahn 1994]
Substrates and products in Methylococcus capsulatus: hydroxylamine + ferricytochrome c + H2O -> nitrite + ferrocytochrome c + H+ (cytochrome c555 is able to accept electrons, but phenazine methosulfate is required for maximum enzyme activity) [Zahn 1994]
Metals and ions in Methylococcus capsulatus: Fe (one iron atom per subunit) [Zahn 1994]; one copper atom per subunit [Zahn 1994]
Activators (+) in Methylococcus capsulatus: 8-hydroxyquinoline (1.5fold stimulation at 0.1 mM) [Zahn 1994]; cyanide (2fold stimulation at 1 mM) [Zahn 1994]
Subunits in Methylococcus capsulatus: dimer (2 * 16800, SDS-PAGE) [Zahn 1994]
Molecular weight in Methylococcus capsulatus: 16800 Da (2 * 16800, SDS-PAGE) [Zahn 1994]; 38900 Da (gel filtration) [Zahn 1994]

Protein in Nitrosomonas communis: studied in [Tokuyama 2004]
Substrates and products in Nitrosomonas communis: hydroxylamine + ferricytochrome c + H2O -> nitrite + ferrocytochrome c + H+ [Tokuyama 2004]
Specific activity in Nitrosomonas communis: 25.6 µmol/min/mg (supernatant obtained by centrifugation) [Tokuyama 2004]
pH optimum in Nitrosomonas communis: 9.6 (assay at) [Tokuyama 2004]
Temperature optimum in Nitrosomonas communis: 45 °C (assay at) [Tokuyama 2004]
Names used in Nitrosomonas communis: HCR [Tokuyama 2004]; hydroxylamine-cytochrome c reductase [Tokuyama 2004]

Protein in Nitrosomonas sp. K1: studied in [Tokuyama 2004]
Substrates and products in Nitrosomonas sp. K1: hydroxylamine + ferricytochrome c + H2O -> nitrite + ferrocytochrome c + H+ [Tokuyama 2004]
Specific activity in Nitrosomonas sp. K1: 11.63 µmol/min/mg (supernatant obtained by centrifugation) [Tokuyama 2004]
pH optimum in Nitrosomonas sp. K1: 9.6 (assay at) [Tokuyama 2004]
Temperature optimum in Nitrosomonas sp. K1: 45 °C (assay at) [Tokuyama 2004]
Names used in Nitrosomonas sp. K1: HCR [Tokuyama 2004]; hydroxylamine-cytochrome c reductase [Tokuyama 2004]

References:
[Hooper 1982] Hooper, A.B.; Balny, C. Reaction of oxygen with hydroxylamine oxidoreductase of Nitrosomonas (1982), FEBS Lett., 144, 299-303.
[Nejidat 1997] Nejidat, A.; Shmuely, H.; Abeliovich, A. Effect of ammonia starvation on hydroxylamine oxidoreductase activity of Nitrosomonas europaea (1997), J. Biochem., 121, 957-960.
[Yamagata 2000] Yamagata, A.; Hirota, R.; Kato, J.; Kuroda, A.; Ikeda, T.; Takiguchi, N.; Ohtake, H. Mutational analysis of the multicopy hao gene coding for hydroxylamine oxidoreductase in Nitrosomonas sp. strain ENI-11 (2000), Biosci. Biotechnol. Biochem., 64, 1754-1757.
[Zahn 1994] Zahn, J.A.; Duncan, C.; DiSpirito, A.A. Oxidation of hydroxylamine by cytochrome P-460 of the obligate methylotroph Methylococcus capsulatus Bath (1994), J. Bacteriol., 176, 5879-5887.
[Tokuyama 2004] Tokuyama, T.; Mine, A.; Kamiyama, K.; Yabe, R.; Satoh, K.; Matsumoto, H.; Takahashi, R.; Itonaga, K. Nitrosomonas communis strain YNSRA, an ammonia-oxidizing bacterium, isolated from the reed rhizoplane in an aquaponics plant (2004), J. Biosci. Bioeng., 98, 309-312.
[Hommes 2002] Hommes, N.G.; Sayavedra-Soto, L.A.; Arp, D.J. The roles of the three gene copies encoding hydroxylamine oxidoreductase in Nitrosomonas europaea (2002), Arch. Microbiol., 178, 471-476.
[Hirota 2006] Hirota, R.; Kuroda, A.; Ikeda, T.; Takiguchi, N.; Ohtake, H.; Kato, J. Transcriptional analysis of the multicopy hao gene coding for hydroxylamine oxidoreductase in Nitrosomonas sp. strain ENI-11 (2006), Biosci. Biotechnol. Biochem., 70, 1875-1881.
[Radniecki 2009] Radniecki, T.S.; Semprini, L.; Dolan, M.E. Expression of merA, trxA, amoA, and hao in continuously cultured Nitrosomonas europaea cells exposed to cadmium sulfate additions (2009), Biotechnol. Bioeng., 104, 1004-1011.
[Cedervall 2013] Cedervall, P.; Hooper, A.B.; Wilmot, C.M. Structural studies of hydroxylamine oxidoreductase reveal a unique heme cofactor and a previously unidentified interaction partner (2013), Biochemistry, 52, 6211-6218.
[Hozuki 2010] Hozuki, T.; Ohtsuka, T.; Arai, K.; Yoshimatsu, K.; Tanaka, S.; Fujiwara, T. Effect of salinity on hydroxylamine oxidation in a marine ammonia-oxidizing gammaproteobacterium, Nitrosococcus oceani strain NS58: molecular and catalytic properties of tetraheme cytochrome c-554 (2010), Microbes Environ., 25, 95-102.
[Nishigaya 2016] Nishigaya, Y.; Fujimoto, Z.; Yamazaki, T. Optimized inhibition assays reveal different inhibitory responses of hydroxylamine oxidoreductases from beta- and gamma-proteobacterial ammonium-oxidizing bacteria (2016), Biochem. Biophys. Res. Commun., 476, 127-133 .
[Irisa 2014] Irisa, T.; Hira, D.; Furukawa, K.; Fujii, T. Reduction of nitric oxide catalyzed by hydroxylamine oxidoreductase from an anammox bacterium (2014), J. Biosci. Bioeng., 118, 616-621 .
[Haase 2017] Haase, D.; Hermann, B.; Einsle, O.; Simon, J. Epsilonproteobacterial hydroxylamine oxidoreductase (epsilonHao) characterization of a missing link in the multihaem cytochrome c family (2017), Mol. Microbiol., 105, 127-138 .
[Versantvoort 2020] Versantvoort, W.; Pol, A.; Jetten, M.; van Niftrik, L.; Reimann, J.; Kartal, B.; Op den Camp, H. Multiheme hydroxylamine oxidoreductases produce NO during ammonia oxidation in methanotrophs (2020), Proc. Natl. Acad. Sci. USA, 117, 24459-24463 .
[Zhao 2019] Zhao, B.; Ran, X.C.; An, Q.; Huang, Y.S.; Lv, Q.H.; Dan, Q. N2O production from hydroxylamine oxidation and corresponding hydroxylamine oxidoreductase involved in a heterotrophic nitrifier A. faecalis strain NR (2019), Bioprocess Biosyst. Eng., 42, 1983-1992 .
[Liu 2019] Liu, Y.; Yuan, X.; Liu, Z. Optimization, purification, and characterization of hydroxylamine oxidoreductase from Acinetobacter sp. Y1 (2019), Biotechnol. Appl. Biochem., 66, 494-501 .
[Yang 2017] Yang, Y.; Lin, E.; Huang, S. Heterotrophic nitrogen removal in Bacillus sp. K5 involvement of a novel hydroxylamine oxidase (2017), Water Sci. Technol., 76, 3461-3467 .